# Cilastatin (INN)
KEGG drug D07698

Properties:
Formula: C16H26N2O5S
Exact mass: 358.1562
Mol weight: 358.46

Efficacy:
Potentiator (antibacterial), Dehydropeptidase I inhibitor

Targets:
DPEP1

Classification:
Target-based classification of drugs > Peptidases and inhibitors > Metallo peptidases > Family M19 > DPEP1

Comment:
Same as: C01675
Chemical structure group: DG01397

Cross-references:
CAS: 82009-34-5
PubChem: 51091997
ChEBI: 3697
PDB-CCD: CIL[PDBj]
LigandBox: D07698
NIKKAJI: J32.849I
